One subsystem of iCHOv1_DG44, a genome-scale metabolic model of Cricetulus griseus: 5 reactions and 1 gene.
The model file names no subsystems; reactions are grouped by the subsystem or pathway that their identifiers have in BiGG, VMH, KEGG or MetaCyc, so a group may be only a fragment of its pathway.

- ATP + Dihydroxyacetone → ADP + Dihydroxyacetone phosphate + H+ in the cytosol. Dihydroxyacetone kinase (EC 2.7.1.29), encoded by Tkfc. Rhea 15776, 15774; KEGG R01011; MetaNetX MNXR97361.
- Flavin adenine dinucleotide oxidized + Glycerol 3-phosphate → Dihydroxyacetone phosphate + Flavin adenine dinucleotide reduced in the mitochondria. Glycerol 3 phosphate dehydrogenase  FAD   mitochondrial (EC 1.1.99.5, 1.1.5.3), no gene assigned. Rhea 31283, 31285; KEGG R00848; MetaNetX MNXR99875.
- Glycerol + Nicotinamide adenine dinucleotide phosphate → D-Glyceraldehyde + H+ + Nicotinamide adenine dinucleotide phosphate - reduced in the mitochondria. Glycerol:NADP+ oxidoreductase Glycerolipid metabolism EC:1.1.1.72 EC:1.1.1.2 (EC 1.1.1.372, 1.1.1.21), no gene assigned. Rhea 23594, 23595; KEGG R01041; MetaNetX MNXR95711.
- D-Glyceraldehyde + H2O + Nicotinamide adenine dinucleotide → (R)-Glycerate + 2 H+ + Nicotinamide adenine dinucleotide - reduced in the mitochondria. D-Glyceraldehyde:NAD+ oxidoreductase Glycerolipid metabolism EC:1.2.1.3, no gene assigned. Rhea 30786, 30783; KEGG R01752; MetaNetX MNXR100310.
- D-Glyceraldehyde + H2O + Nicotinamide adenine dinucleotide ⇌ (R)-Glycerate + 2 H+ + Nicotinamide adenine dinucleotide - reduced in the cytosol. D-Glyceraldehyde dehydrogenase (EC 1.2.1.3), no gene assigned. Rhea 30786, 30783; KEGG R01752; MetaNetX MNXR100310.

Subsystem: Glycerolipid metabolism